Reaction: S-adenosyl-L-methionine:catechol O-methyltransferase
KEGG reaction R02920

[Equation]
S-Adenosyl-L-methionine + L-Adrenaline <=> S-Adenosyl-L-homocysteine + L-Metanephrine

[Compounds]
  S-Adenosyl-L-methionine (C00019, C15H22N6O5S)
  S-Adenosyl-L-homocysteine (C00021, C14H20N6O5S)
  L-Adrenaline (C00788, C9H13NO3)
  L-Metanephrine (C05588, C10H15NO3)

[Substrate-product pairs]
  S-Adenosyl-L-methionine / S-Adenosyl-L-homocysteine (RC00003)
  L-Adrenaline / L-Metanephrine (RC00392)

[Pathways]
  Tyrosine metabolism (map00350)
  Metabolic pathways (map01100)

[Enzymes]
  catechol O-methyltransferase (EC 2.1.1.6)

[Orthologs]
  catechol O-methyltransferase (COMT, TOMT, K00545): human TOMT, COMT, LRTOMT

[Cross-references]
  RHEA: 72254
